iEC1344_C: Alternate Carbon
Organism: Escherichia coli C
2 reactions and 1 gene.
The model file names no subsystems; reactions are grouped by the subsystem or pathway that their identifiers have in BiGG, VMH, KEGG or MetaCyc, so a group may be only a fragment of its pathway.

- Trans-Aconitate <=> Cis-Aconitate in the cytosol. Aconitate isomerase (spontaneous) (EC 5.3.3.7), spontaneous (no gene).
- Trans-Aconitate + S-Adenosyl-L-methionine => E-3-carboxy-2-pentenedioate 6-methyl ester + S-Adenosyl-L-homocysteine in the cytosol. Trans-aconitate methyltransferase (EC 2.1.1.144), encoded by Tam.